Aluminum-Dependent Terminal Differentiation of the Arabidopsis Root Tip Is Mediated through an ATR-, ALT2-, and SOG1-Regulated Transcriptional Response
Aluminum-Dependent Terminal Differentiation of the Arabidopsis Root Tip Is Mediated through an ATR-, ALT2-, and SOG1-Regulated Transcriptional Response. Caroline A. Sjogren, et al. Plant Cell. 2015 Sep;27(9):2501-2515. PMC4815104, F8

Model for Al-Dependent Stoppage of Root Growth.Based on our results from identification of als3-1 suppressors that increase Al tolerance, it is expected that Al acts as a genotoxic agent that in an unknown manner activates an ATR- and ALT2-dependent cell cycle checkpoint pathway to stop cell division following chronic Al exposure. Loss of ALS3 function is predicted to result in increased Al accumulation in root tip cells that likely would lead to greater impacts on DNA and consequently cause hyperactivation of the ATR- and ALT2-dependent response pathway (red arrows within the nucleus). At present, it is not clear what role the WD-40 protein ALT2 plays in this active process, although it could be argued that ALT2 functions analogously to other WD-40 proteins involved in the mammalian DNA damage detection pathways of GGNER and TCNER. Regardless, both ATR and ALT2, but not ATM, function to halt cell division, trigger differentiation, and promote endocycling at least in part through SOG1. This includes promotion of a transcriptional response to Al that is composed of a suite of genes that are related to two distinctly different functions. One set, as demonstrated by analyses of loss-of-function mutants for BRCA1 and PARP2, encodes products that are responsible for repair of the apparently limited DNA damage that occurs following treatment with Al. The other set, while still cryptic with regard to its members, represents factors that are responsible for transitioning from actively dividing root cells to terminal differentiation and endoreduplication following Al treatment. It could be argued that increased Al tolerance occurs following mutational loss of these cell cycle checkpoints because the negative consequences of cell cycle arrest far outweigh the actual genotoxic consequences of Al.

Candidate Homo sapiens genes, from OCR of the figure and alias matching: BRCA1, ATR, PARP2, GPT2
